FBXL16 (F-box and leucine-rich repeat protein 16)
Signalling relations curated in SPIKE. Organism: Homo sapiens.

- Upstream: CREB1 activates (+) FBXL16 by transcription regulation. CREB1 TF target genes [Sherman 2010, PMID 20864035]